Regulon: YhcF regulon
Organism: Clostridium novyi NT
Source: RegPrecise 3
Regulator type: Transcription factor
Size: 3 genes in 1 operons
Method: comparative genomics reconstruction; positions are relative to the first gene's start codon
Biological process: Multidrug resistance; Multidrug efflux
Regulator family: GntR/Others
Regulator locus tag: NT01CX_0788
Regulog: YhcF - Clostridia-1

Regulated operons:
Operon yhcF-yhcG-yhcI
  Site: GTGTATTAATATATTAATACAC at -64 (score 6.8)
  yhcF (NT01CX_0788): Transcriptional regulator, GntR family
  yhcG (NT01CX_0787): ABC-type multidrug transport system, ATPase component
  yhcI (NT01CX_0786): ABC-type multidrug transport system, permease component
